Complex: Nav1.7 voltage-gated sodium channel complex, SCN1B-SCN2B variant
Organism: Homo sapiens
Complex Portal accession: CPX-8677
Assembly: Heterotrimer

Voltage-gated sodium (Nav) channel required for the initiation and transmission of electrical impulses and carries Na+ inward across an excitable membrane. SNCA9 channels are found primarily in the peripheral nervous system and are associated with pain syndromes.

Properties: The heterotrimeric channel consists of a single pore-forming alpha subunit, a non-covalently linked beta1 or beta3 subunit, and a covalently disulfide-linked beta2 or beta4 subunit. The alpha-subunit has 24 transmembrane segments organized into four domains, each of which contains 6 segments (S1-S6). The first four segments (S1-S4) of each domain form the voltage-sensor domain, and S5, S6 and the pore-loop between them form the central pore through which Na+ ions travel down their electrochemical gradient..The intracellular ends of the four pore-lining S6 helices form an activation gate at the intracellular surface of the membrane whilst the loop connecting domains III and IV forms an inactivation gate.

Gene Ontology: voltage-gated sodium channel complex (GO:0001518); membrane depolarization during action potential (GO:0086010); voltage-gated sodium channel activity (GO:0005248)

Components:
SCN2B (Sodium channel regulatory subunit beta-2, UniProt O60939), 1 copy
SCN1B (Sodium channel regulatory subunit beta-1, UniProt Q07699), 1 copy
SCN9A (Sodium channel protein type 9 subunit alpha, UniProt Q15858), 1 copy

Disease: Primary erythermalgia is characterized by intermittent attacks of red, warm, painful burning extremities. It spontaneously arises during early childhood and adolescence in the absence of any detectable underlying disorder [MONDO:0007571].
Rhea reactions: RHEA:34963
Reactome: R-HSA-443632
PDB structures: 8I5Y, 8J4F, 6J8H, 6J8I, 6J8J, 7XM9, 7XMF, 7XMG, 7XVE, 7XVF, 8G1A, 8I5B, 8I5G, 8I5X
EMDB maps: EMD-35198, EMD-35197, EMD-35975, EMD-35194, EMD-9781, EMD-9782, EMD-33292, EMD-33295, EMD-33296, EMD-33484, EMD-33485, EMD-29665, EMD-35193
Evidence: physical interaction evidence used in manual assertion (ECO:0000353); wwpdb:6J8G
References: PMID 30765606, PMID 36424527, PMID 35878056, PMID 37330538, PMID 37270609, PMID 22473783, PMID 22992729